SLC35F2: innate immunity interactions
Curated in InnateDB. Organism: Homo sapiens.

- SLC35F2 interacts with ELAVL1 (physical association; SLC35F2 rna). anti bait coimmunoprecipitation, epithelial cell, cervical cancer cell line, PMID 19322201